Ligand: IL-23
Type: peptide

Targets:
Interleukin-23 receptor [IL12RB1|IL23R] (agonist; pEC50 9.6; human; PMID 34038748)
Interleukin-23 receptor [IL12RB1|IL23R] (agonist; pKd 7.4; human; PMID 29287995)
Interleukin-23 receptor [IL12RB1|IL23R] (agonist; pKd 10.5; human; PMID 34038748)